Organism: Saccharomyces cerevisiae S288C
Source: CYC2008 curated catalogue

Subunits:
- SRP101
- SRP102

Method: Affinity Capture-Western
References: PMID 9679135

Complex: signal recognition particle receptor complex